MNXR109404: penicillin-N,2-oxoglutarate:oxygen oxidoreductase (ring-expanding)

Reaction: deacetylcephalosporin C (MNXM1081) + 2 CO2 (MNXM13) + 2 succinate (MNXM25) + H2O (WATER) = 2 2-oxoglutarate (MNXM1368744) + penicillin N (MNXM2027) + 2 O2 (MNXM735438)
Mass and charge balanced.
Compounds:
- deacetylcephalosporin C (MNXM1081; chebi:58366), C14H18N3O7S, charge -1, SMILES [NH3+][C@H](CCCC(=O)N[C@@H]1C(=O)N2C(C(=O)[O-])=C(CO)CS[C@H]12)C(=O)[O-]
- CO2 (MNXM13; chebi:16526), CO2, charge 0, SMILES O=C=O
- succinate (MNXM25; chebi:30031), C4H4O4, charge -2, SMILES O=C([O-])CCC(=O)[O-]
- H2O (WATER; mnx:WATER), H2O, charge 0, SMILES [H]O[H]
- 2-oxoglutarate (MNXM1368744; chebi:16810), C5H4O5, charge -2, SMILES O=C([O-])CCC(=O)C(=O)[O-]
- penicillin N (MNXM2027; chebi:58408), C14H20N3O6S, charge -1, SMILES CC1(C)S[C@@H]2[C@H](NC(=O)CCC[C@@H]([NH3+])C(=O)[O-])C(=O)N2[C@H]1C(=O)[O-]
- O2 (MNXM735438; chebi:15379), O2, charge 0, SMILES O=O

The same reaction in each source database:
- KEGG R05228 (penicillin-N,2-oxoglutarate:oxygen oxidoreductase (ring-expanding)): Deacetylcephalosporin C + H2O + 2 Succinate + 2 CO2 <=> Penicillin N + 2 2-Oxoglutarate + 2 Oxygen
- ModelSEED rxn06888 (Penicillin-N,2-oxoglutarate:oxygen oxidoreductase (ring-expanding); R05228): H2O + 2 CO2 + 2 Succinate + Deacetylcephalosporin C = 2 O2 + 2 2-Oxoglutarate + Penicillin N
